Biotin biosynthesis in Sorangium cellulosum (strain So ce56) (Polyangium cellulosum (strain So ce56))

Class: Cofactor biosynthesis

Sub-pathway: biotin from 7,8-diaminononanoate
Step 2 of 2: Biotin synthase, gene bioB (sce4247), UniProt A9EXH2, EC 2.8.1.6
  (4R,5S)-dethiobiotin + (sulfur carrier)-SH + 2 reduced [2Fe-2S]-[ferredoxin] + 2 S-adenosyl-L-methionine = (sulfur carrier)-H + biotin + 2 5'-deoxyadenosine + 2 L-methionine + 2 oxidized [2Fe-2S]-[ferredoxin] [RHEA:22060]
  Cofactors: [4Fe-4S] cluster, [2Fe-2S] cluster
  Evidence for the pathway: by sequence model
